Organism: Bacillus thuringiensis subsp. konkukian (strain 97-27)

Member: N-acetylmuramic acid 6-phosphate etherase, gene murQ (BT9727_0732), UniProt Q6HMZ5, EC 4.2.1.126
  N-acetyl-D-muramate 6-phosphate + H2O = N-acetyl-D-glucosamine 6-phosphate + (R)-lactate [RHEA:26410]
  Evidence for the pathway: by sequence model

Pathway: N-acetylmuramate degradation (amino-sugar metabolism) in Bacillus thuringiensis subsp. konkukian (strain 97-27).
